Schematic diagram of PIMs and pathway of PIM synthesis
Acceptor Substrate Discrimination in Phosphatidyl-myo-inositol Mannoside Synthesis. Sarah M. Batt, et al. J Biol Chem. 2010 Nov 26;285(48):37741-37752. PMC2988379, F1

Schematic diagram of PIMs and pathway of PIM synthesis. ManT and AraT, generic mannosyl- and arabinosyltransferase enzyme, respectively. LM, lipomannan; LAM, lipoarabinomannan.
